Schematic representation of the regulatory pathways affecting gene expression during mouse spermatogenesis
Molecular biological features of male germ cell differentiation. HIROMITSU TANAKA, et al. Reprod Med Biol. 2007 Mar;6(1):1-9. PMC5906968, F1

Schematic representation of the regulatory pathways affecting gene expression during mouse spermatogenesis. Spermatids are connected by intercellular bridges. The pathway of transcriptional control by CREM‐τ is shown in green. RNA‐binding proteins or poly(A)‐RNA polymerases modify the translation of transcribed mRNAs, which are then transferred to the cytoplasm along microtubules by the kinesin KIF17b (red). Some mRNAs are transferred to another cell through the intercellular bridge (blue). The timing of translation is regulated by RNA‐binding proteins (yellow). Circles indicate proteins, T.C. indicates the transcriptional complex, and the boxed Y and H indicate Y‐ and H‐elements on the mRNA, respectively. Bars indicate microtubule networks, and arrows show the direction of movement of protein and protein‐mRNA complexes. Doublet boxes and circles indicate cell membranes and nuclear membranes, respectively.

Text mining of the figure suggests these Homo sapiens genes: AKAP4, PRM1, AR
